Metabolomics Analyses Reveal Metabolites Affected by Plant Growth-Promoting Endophytic Bacteria in Roots of the Halophyte Mesembryanthemum crystallinum
Metabolomics Analyses Reveal Metabolites Affected by Plant Growth-Promoting Endophytic Bacteria in Roots of the Halophyte Mesembryanthemum crystallinum. Ryota Kataoka, et al. Int J Mol Sci. 2021 Nov;22(21):11813. PMC8584320, F8

Location of substances detected in this study in the metabolic pathway. Substances were detected by comparison with metabolites registered in the HMT metabolite library. Graph shows the relative area values in mock-inoculated control (blue), plants inoculated with strain 4 (red), plants inoculated with strain 2 (green), mock-inoculated control plants under saline conditions (orange), plants inoculated with strain 4 under saline conditions (dark blue), and plants inoculated with strain 2 under saline conditions (purple). N.D: not detected.
